TMEM202 (Homo sapiens): relations recorded in Comparative Toxicogenomics Database

TMEM202 is affected by benzo[a]pyrene [PMID 27901495].